Pathway figure: Biosynthesis of desferrioxamine B from lysine
Paper: Characterization of the iron-regulated desA promoter of Streptomyces pilosus as a system for controlled gene expression in actinomycetes. Francisco J Flores, et al. Microb Cell Fact. 2003;2:5-5. PMC161790, F1

Caption: Biosynthesis of desferrioxamine B from lysine. The desferrioxamine B component binds Fe3+ to form ferrioxamine B. Lysine decarboxylase encoded by the desA gene catalyzes the first step of the biosynthetic pathway.
